# LRP chaperone MESD
KEGG ortholog K25366
Symbol: MESD, BOCA

## Diseases
- Osteogenesis imperfecta (H00506)

## Functional classification
- KEGG Orthology (KO) > Brite Hierarchies > Protein families: genetic information processing > Chaperones and folding catalysts
- Chaperones and folding catalysts > Other chaperones and cochaperones > Others

## Genes in model organisms
- Homo sapiens (human): MESD
- Mus musculus (house mouse): Mesd
- Drosophila melanogaster (fruit fly): boca
- Caenorhabditis elegans (nematode): bmy-1
- Arabidopsis thaliana (thale cress): AT2G46000
- Rattus norvegicus (rat): Mesd
- Danio rerio (zebrafish): mesd
- Oryza sativa japonica (Japanese rice): 107276368

## References
- Chen X et al. Mesd extrinsically promotes phagocytosis by retinal pigment epithelial cells. Cell Biol Toxicol 32:347-58 (2016) PMID:27184668
